Organism: Homo sapiens
Source: TCDB, family

Members (3):
ITPR1, RYR1, RYR2

Category: Ryanodine-Inositol 1,4,5-triphosphate Receptor Ca2+ Channel (RIR-CaC)